Reaction: water (CHEBI:15377) + (2Z,4E)-2-hydroxy-6-oxohexa-2,4-dienoate (CHEBI:71198) => 2-oxopent-4-enoate (CHEBI:11641) + hydron (CHEBI:15378) + formate (CHEBI:15740)

Mechanism proposal 1 (rating 3 of 3): The active site of CumD contains the Ser103, Asp 224, His 252 catalytic triad. His 252 initially deprotonates a hydroxyl which results in the ketonization of the substrate as the keto form is more stable in the active site. His 252 is then deprotonated by the C=C so that the His can then deprotonates Ser 103 which activates it to nucleophilically attack the carbonyl bond to produce the oxyanion intermediate which is tsablised by the backbone amides of Ser 34 and Ala 103. The oxyanion initiates the first cleavage which releases the 2-oxopent-4-enoate which is then protonated His 252. His 252 then abstracts a proton from water so that it can nucleophilically attack the acyl-enzyme to form the second oxyanion intermediate which will then collapse result in the cleavage of the ester bond and the release of Ser 103 and formate.
Step 1. His252 deprotonates the hydroxyl which cause a rearrangement of double bonds which results in the ketonization of the substrate as there will be rotation around the C4-C5 bond.
Step 2. The ketonization of the substrate generates an internal electron sink and the enolate feeds the electrons back, resulting in the C=C that is bound deprotonating His252.
Step 3. His252 deprotonates Ser103 activating it to nucleophilically attack the carbon of the carbonyl bond to produce the acyl-enzyme intermediate.
Step 4. The oxyanion initiates a collapse which results in the cleavage of the intermediate which releases the 2-oxopent-4-enoate product which is protonated by His252.
Step 5. His252 abstracts a proton from water, activating it to nucleophilically attack the carbon of the ester bond.
Step 6. The oxyanion initiates an elimination which results in the cleavage of the ester bond and release of Ser103 which is then protonated by His252.
Chemical components: bimolecular nucleophilic addition, enzyme-substrate complex formation, overall product formed, native state of enzyme regenerated, bimolecular electrophilic addition, enzyme-substrate complex cleavage, unimolecular elimination by the conjugate base, atom stereo change, intermediate collapse, assisted keto-enol tautomerisation, overall reactant used, intermediate formation, proton transfer
References: (PMID:15784976); (PMID:16233251); (PMID:18259978)

Catalytic residues:
- Ser34 (Ser34 in PDB 1uk7 chain A, CATH 3.40.50.1820), main-N: electrostatic stabiliser
- Phe104 (Phe104 in PDB 1uk7 chain A, CATH 3.40.50.1820), main-N: electrostatic stabiliser
- Asp224 (Asp224 in PDB 1uk7 chain A, CATH 3.40.50.1820): electrostatic stabiliser
- Ser103 (Ala103 in PDB 1uk7 chain A, CATH 3.40.50.1820): nucleofuge, nucleophile, proton acceptor, proton donor
- His252 (His252 in PDB 1uk7 chain A, CATH 3.40.50.1820): proton acceptor, proton donor

The enzyme is 2-hydroxymuconate-semialdehyde hydrolase (EC 3.7.1.9), M-CSA entry 771. Reference protein: P96965.
Meta-cleavage product hydrolases (MCP-hydrolase) are key enzymes involved in the microbial degradation of aromatic compounds. MCP-hydrolase CumD is a dimeric enzyme produced by Pseudomonas fluorescens IP01 and is involved in the pathway for the degradation of cumene. MCP-hydrolase enzymes produce 2-hydroxypenta-2,4-dienoate and various organic acids, depending upon the C6 substituent of the substrate. CumD prefers larger C6 substituents compared to other monoalkylbenzene hydrolases, such as TodF. Hence, when CumD acts on the meta-cleavage product of cumene, 2-hydroxypenta-2,4-dienoate and isobutyric acid are the products. The understanding of the catalytic mechanism of MCP-hydrolases is neccessary to improve biological degradation of environmental pollutant aromatic compounds, which may be carcinogenic, toxic and mutagenic.
